dorzolamide
Bos taurus, Comparative Toxicogenomics Database, MeSH C062765

Effects on cell and tissue processes:
- dorzolamide results in decreased transepithelial transport, in Epithelium, Corneal (PMID 24667858)
